Imam2013 - Metabolic network in Rhodobacter sphaeroides (iRsp1140) (BioModels MODEL1304240000): D-Alanine metabolism
Organism: Cereibacter sphaeroides
1 reaction and 1 gene.

1. alanine racemase
   L-Alanine <-> D-Alanine  (cytosol)
   Genes: RSP_2460